MNXR171602: reaction in the MetaNetX namespace

Reaction: acetyl-CoA + (-)-(R)-19-hydroxytabersonine = CoA + (-)-(R)-19-O-acetyltabersonine
Mass and charge balanced.
Compounds:
- acetyl-CoA (MNXM1104266; chebi:57288), C23H34N7O17P3S, charge -4, SMILES CC(=O)SCCNC(=O)CCNC(=O)[C@H](O)C(C)(C)COP(=O)([O-])OP(=O)([O-])OC[C@H]1O[C@@H](N2C=NC3=C2N=CN=C3N)[C@H](O)[C@@H]1OP(=O)([O-])[O-]
- (-)-(R)-19-hydroxytabersonine (MNXM747700; chebi:144372), C21H25N2O3, charge 1, SMILES COC(=O)C1=C2NC3=C(C=CC=C3)[C@@]23CC[NH+]2CC=C[C@@]([C@@H](C)O)(C1)[C@H]23
- CoA (MNXM727276; chebi:57287), C21H32N7O16P3S, charge -4, SMILES CC(C)(COP(=O)([O-])OP(=O)([O-])OC[C@H]1O[C@@H](N2C=NC3=C2N=CN=C3N)[C@H](O)[C@@H]1OP(=O)([O-])[O-])[C@@H](O)C(=O)NCCC(=O)NCCS
- (-)-(R)-19-O-acetyltabersonine (MNXM747702; chebi:144377), C23H27N2O4, charge 1, SMILES COC(=O)C1=C2NC3=C(C=CC=C3)[C@@]23CC[NH+]2CC=C[C@@]([C@@H](C)OC(C)=O)(C1)[C@H]23

The same reaction in each source database:
- Rhea 61072: (-)-(R)-19-hydroxytabersonine + acetyl-CoA = (-)-(R)-19-O-acetyltabersonine + CoA
